nitroarene dioxygenase
Rhea reaction RHEA:57776

Enzyme classification: EC 1.14.12.23, nitroarene dioxygenase
Equation: 2-chloro-6-nitrotoluene + NADH + O2 = 4-chloro-3-methylcatechol + nitrite + NAD(+)
Left side:
- 2-chloro-6-nitrotoluene: CHEBI:142281; formula C7H6ClNO2, charge 0; SMILES Cc1c(Cl)cccc1[N+](=O)[O-]
- NADH [NADH(2−)]: CHEBI:57945; formula C21H27N7O14P2, charge -2; SMILES NC(=O)C1=CN([C@@H]2O[C@H](COP(=O)([O-])OP(=O)([O-])OC[C@H]3O[C@@H](n4cnc5c(N)ncnc54)[C@H](O)[C@@H]3O)[C@@H](O)[C@H]2O)C=CC1
- O2 [dioxygen]: CHEBI:15379; formula O2, charge 0; SMILES O=O
Right side:
- 4-chloro-3-methylcatechol: CHEBI:142282; formula C7H7ClO2, charge 0; SMILES Cc1c(Cl)ccc(O)c1O
- nitrite: CHEBI:16301; formula NO2, charge -1; SMILES O=N[O-]
- NAD(+) [NAD(1−)]: CHEBI:57540; formula C21H26N7O14P2, charge -1; SMILES NC(=O)c1ccc[n+]([C@@H]2O[C@H](COP(=O)([O-])OP(=O)([O-])OC[C@H]3O[C@@H](n4cnc5c(N)ncnc54)[C@H](O)[C@@H]3O)[C@@H](O)[C@H]2O)c1
Reaction SMILES (left to right): CC1=C(Cl)C=CC=C1[N+](=O)[O-].NC(=O)C1=CN([C@@H]2O[C@H](COP(=O)([O-])OP(=O)([O-])OC[C@H]3O[C@@H](N4C=NC5=C4N=CN=C5N)[C@H](O)[C@@H]3O)[C@@H](O)[C@H]2O)C=CC1.O=O>>CC1=C(Cl)C=CC(O)=C1O.O=N[O-].NC(=O)C1=CC=C[N+]([C@@H]2O[C@H](COP(=O)([O-])OP(=O)([O-])OC[C@H]3O[C@@H](N4C=NC5=C4N=CN=C5N)[C@H](O)[C@@H]3O)[C@@H](O)[C@H]2O)=C1
Status: approved, chemically balanced.
Cross-references: MetaCyc RXN-16803

Literature: PMID:11823201
